Phytochemicals as a Complement to Cancer Chemotherapy: Pharmacological Modulation of the Autophagy-Apoptosis Pathway
Phytochemicals as a Complement to Cancer Chemotherapy: Pharmacological Modulation of the Autophagy-Apoptosis Pathway. Md. Ataur Rahman, et al. Front Pharmacol. 2021;12:639628. PMC8138161, F2

Mechanism of the apoptotic pathway in cancer. To initiate apoptosis, two central pathways are involved in this mechanism: the intrinsic pathway and extrinsic pathway. The extrinsic pathway of apoptosis is well defined by the TNF-α/TNFR1 and FasL/FasR models. Herein, the death receptor is induced by an adaptor protein; adaptor proteins are comprised of FADD (Fas-associated death domain) and TRADD (TNF receptor-associated death domain). The signaling that occurs through the extrinsic pathway causes the attachment of DRs to specific death ligands (DLs), thereby forming a death-inducing signaling cascade (DISC). The complex pathway of caspase-8 activation follows a predefined system that actively enables caspase-8 to detach from the DISC, whether or not the pro-domain of caspase-8 is retained as part of the DISC to initiate the signaling phases of apoptosis. However, in most apoptotic cells, proteins are customarily engaged in intrinsic phases that involve caspase-9, SMAC/DIABLO, Bcl-2, Bcl-w, Aven, Nox, and MYC. Mitochondrial dysfunction is followed by the loss of inner membrane mitochondrial potential, adequate formation of superoxide ions, impaired mitochondrial biogenesis formation, release of intra-membrane proteins, and matrix calcium glutathione burst, which enumerate the important potential for cancer therapeutic strategies by triggering the intrinsic phases of apoptosis in tumor cells. The execution phase of apoptosis initiator caspases, such as caspase-8/-9 or caspase-activated dnase (CAD), Poly (ADP-ribose polymerase (PARP), and other caspases such as caspase-3, -6, -7, and caspase-10, are typified as upregulator or executioner caspases. Caspase-3 is the most essential and effective of all effector caspases because it can be activated by all initiator caspases.

Text mining of the figure suggests these Homo sapiens genes: FAS, FADD, BID, CAD, ENDOG
